MNXR158830: Phosphatidylinositol-3, 4, 5-Trisphosphate 3-Phosphatase

Reaction: Phosphatidylinositol (homo sapiens) (MNXM1104079) + phosphate (MNXM9) = 1-Phosphatidyl-1D-myo-inositol 5-phosphate (Homo sapiens) (MNXM4242) + H2O (WATER)
Mass and charge balanced.

The same reaction in each source database:
- BiGG HMR_6583 (Phosphatidylinositol-3, 4, 5-Trisphosphate 3-Phosphatase): Phosphate + Phosphatidylinositol (homo sapiens) = H2O H2O + 1-Phosphatidyl-1D-myo-inositol 5-phosphate (Homo sapiens)
- BiGG HMR_6584 (Phosphatidylinositol-3, 4, 5-Trisphosphate 3-Phosphatase): Phosphate + Phosphatidylinositol (homo sapiens) = H2O H2O + 1-Phosphatidyl-1D-myo-inositol 5-phosphate (Homo sapiens)
- BiGG RE1448N_1 (Phosphatidylinositol-3,4,5-Trisphosphate 3-Phosphatase): Phosphate + Phosphatidylinositol (homo sapiens) = H2O H2O + 1-Phosphatidyl-1D-myo-inositol 5-phosphate (Homo sapiens)
- BiGG RE1448R_1 (Phosphatidylinositol-3,4,5-Trisphosphate 3-Phosphatase): Phosphate + Phosphatidylinositol (homo sapiens) = H2O H2O + 1-Phosphatidyl-1D-myo-inositol 5-phosphate (Homo sapiens)
